# dihydrotestosterone:NADP+ delta4-oxidoreductase
KEGG reaction R02497

Equation
Dihydrotestosterone + NADP+ <=> Testosterone + NADPH + H+

Compounds
  NADPH (C00005, C21H30N7O17P3)
  NADP+ (C00006, C21H29N7O17P3)
  H+ (C00080, H)
  Testosterone (C00535, C19H28O2)
  Dihydrotestosterone (C03917, C19H30O2)

Substrate-product pairs
  NADPH / NADP+ (RC00001)
  Testosterone / Dihydrotestosterone (RC00145)

Pathways
  Steroid hormone biosynthesis (map00140)
  Metabolic pathways (map01100)

Modules
  C19-Steroid hormone biosynthesis, pregnenolone => testosterone => dihydrotestosterone (M00976)

Enzymes
  1.3.1.31 2-enoate reductase (EC 1.3.1.22)

Orthologs
  3-oxo-5-alpha-steroid 4-dehydrogenase 1 (SRD5A1, K12343): human SRD5A1
  3-oxo-5-alpha-steroid 4-dehydrogenase 2 (SRD5A2, K12344): human SRD5A2
  3-oxo-5-alpha-steroid 4-dehydrogenase 3 / polyprenol reductase (SRD5A3, K12345): human SRD5A3; budding yeast DFG10; Arabidopsis AT1G72590, AT2G16530

Cross-references
  RHEA: 50823
